Platelet‐derived growth factors from breast cancer or neuroblastoma stimulate the platelet‐derived growth factor (PDGF) receptors and initiate immune and tumorigenesis response
Taking a holistic view of PEST‐containing nuclear protein (PCNP) in cancer biology. Attia Afzal, et al. Cancer Med. 2019 Oct;8(14):6335-6343. PMC6797571, F2

Platelet‐derived growth factors from breast cancer or neuroblastoma stimulate the platelet‐derived growth factor (PDGF) receptors and initiate immune and tumorigenesis response. Both pathways finally produce NF‐κB (nuclear factor kappa‐light‐chain‐enhancer of activated B cells) which in turn disturbs the apoptotic balance. PCNP (PEST containing nuclear protein) inhibits the tumorigenesis pathway (PI3K, Akt) and increases the apoptotic balance. Hence, it increases the apoptosis

Candidate Homo sapiens genes, from OCR of the figure and alias matching: TLR4, TLR9, TLR3, PCNP, BAD, BIK
